Data on one enzyme class from the literature (BRENDA)
Reaction and mechanism in Latia neritoides: Latia luciferin + reduced acceptor + 2 O2 = oxidized Latia luciferin + CO2 + formate + acceptor + H2O + hnu (possibly two enzyme components are involved in the reaction, an oxygenase followed by a monooxygenase for the actual light emitting step) [Shimomura 1972, Shimomura 1968]
Natural substrates and products in Latia neritoides: Latia luciferin + AH2 + O2 -> oxidized Latia luciferin + CO2 + formate + A + H2O + hnu [Shimomura 2015, Kaskova 2016]
Substrates and products in Latia neritoides: (E)-2-methyl-4-(2,6,6-trimethyl-1-cyclohex-1-yl)-1-buten-1-ol-formate + NADH + O2 -> oxidized Latia luciferin + NAD+ + CO2 + H2O + formate + light (trivial name Latia luciferin) [Shimomura 1972]; (1E)-2-methyl-4-(2,4,5-trimethylphenyl)but-1-en-1-yl formate + reduced electron acceptor + O2 -> 4-(2,4,5-trimethylphenyl)butane-2-one + CO2 + formate + electron acceptor + H2O + hv [Nakamura 2004]; (1E)-4-(2,6-dimethylphenyl)-2-methylbut-1-en-1-yl formate + reduced electron acceptor + O2 -> 4-(2,6-dimethylphenyl)butane-2-one + CO2 + formate + electron acceptor + H2O + hv [Nakamura 2004]; (1E)-4-mesityl-2-methylbut-1-en-1-yl formate + reduced electron acceptor + O2 -> 4-mesitylbutane-2-one + CO2 + formate + electron acceptor + H2O + hv [Nakamura 2004]; Latia luciferin + reduced electron acceptor + O2 -> oxidized Latia luciferin + CO2 + formate + electron acceptor + H2O + hv [Nakamura 2004, Ohmiya 2005]; (1E)-2-methyl-4-(2,3,6-trimethylphenyl)but-1-en-1-yl formate + O2 -> 4-(2,3,6-trimethylphenyl)butan-2-one + CO2 + formate [Ohmiya 2005]; (1E)-2-methyl-4-(2,4,5-trimethylphenyl)but-1-en-1-yl formate + O2 -> 4-(2,4,5-trimethylphenyl)butan-2-one + CO2 + formate [Ohmiya 2005]; (1E)-2-methyl-4-(2,6,6-trimethylcyclohex-1-en-1-yl)but-1-en-1-yl 4-(methylamino)benzoate + O2 -> 4-(2,6,6-trimethylcyclohex-1-en-1-yl)butan-2-one + CO2 + 4-(methylamino)benzaldehyde [Ohmiya 2005]; (1E)-2-methyl-4-(2,6,6-trimethylcyclohex-1-en-1-yl)but-1-en-1-yl 4-cyanobenzoate + O2 -> 4-(2,6,6-trimethylcyclohex-1-en-1-yl)butan-2-one + CO2 + 4-cyanobenzaldehyde [Ohmiya 2005]; (1E)-2-methyl-4-(2,6,6-trimethylcyclohex-1-en-1-yl)but-1-en-1-yl 4-methoxybenzoate + O2 -> 4-(2,6,6-trimethylcyclohex-1-en-1-yl)butan-2-one + CO2 + 4-methoxybenzaldehyde [Ohmiya 2005]; (1E)-2-methyl-4-(2,6,6-trimethylcyclohex-1-en-1-yl)but-1-en-1-yl 4-nitrobenzoate + O2 -> 4-(2,6,6-trimethylcyclohex-1-en-1-yl)butan-2-one + CO2 + 4-nitrobenzaldehyde [Ohmiya 2005]; (1E)-2-methyl-4-(2,6,6-trimethylcyclohex-1-en-1-yl)but-1-en-1-yl acetate + O2 -> 4-(2,6,6-trimethylcyclohex-1-en-1-yl)butan-2-one + CO2 + acetaldehyde [Ohmiya 2005]; (1E)-2-methyl-4-(2,6,6-trimethylcyclohex-1-en-1-yl)but-1-en-1-yl benzoate + O2 -> 4-(2,6,6-trimethylcyclohex-1-en-1-yl)butan-2-one + CO2 + benzaldehyde [Ohmiya 2005]; (1E)-2-methyl-4-(2,6,6-trimethylcyclohex-1-en-1-yl)but-1-en-1-yl formate + O2 -> 4-(2,6,6-trimethylcyclohex-1-en-1-yl)butan-2-one + CO2 + formate [Ohmiya 2005]; (1E)-4-(2,6-dimethylphenyl)-2-methylbut-1-en-1-yl formate + O2 -> 4-(2,6-dimethylphenyl)butan-2-one + CO2 + formate [Ohmiya 2005]
Cofactors in Latia neritoides: ascorbate (activation, especially together with optimal NADH) [Shimomura 1972]; FMN (flavoprotein, reductase component) [Shimomura 1972]; FMNH2 (luciferase) [Shimomura 1972]; NADH (reductase component) [Shimomura 1972]
Activators (+) in Latia neritoides: dithiothreitol (strong increase of activity) [Shimomura 1972]; Purple protein (requirement) [Shimomura 1972, Shimomura 1968]
Inhibitors (-) in Latia neritoides: (1E)-2-methyl-4-(2-methylphenyl)but-1-en-1-yl formate (IC50: 0.460 mM) [Nakamura 2004]; (1E)-2-methyl-4-phenylbut-1-en-1-yl formate (IC50: 6.96 mM) [Nakamura 2004]; oxyluciferin (IC50: 0.436 mM) [Nakamura 2004]
IC50 in Latia neritoides: 0.436 mM for oxyluciferin (IC50: 0.436 mM) [Nakamura 2004]; 0.46 mM for (1E)-2-methyl-4-(2-methylphenyl)but-1-en-1-yl formate (IC50: 0.460 mM) [Nakamura 2004]; 6.96 mM for (1E)-2-methyl-4-phenylbut-1-en-1-yl formate (IC50: 6.96 mM) [Nakamura 2004]
Localisation in Latia neritoides: soluble [Shimomura 1968]
Subunits in Latia neritoides: homohexamer (6 * 30000, Superdex 200 gel filtration) [Ohmiya 2005]
Molecular weight in Latia neritoides: 30000 Da (6 * 30000, Superdex 200 gel filtration) [Ohmiya 2005]; 31000 Da (SDS-PAGE) [Ohmiya 2005]; 31600 Da (MALDI-TOF) [Ohmiya 2005]; 180000 Da (Superdex 200 gel filtration) [Ohmiya 2005]
pH optimum in Latia neritoides: 6.8 (assay at) [Shimomura 1972]
Temperature optimum in Latia neritoides: 10 °C (assay at) [Shimomura 1972]; 25 °C (assay at) [Shimomura 1968]
Purification in Latia neritoides: HiPrep Sephacryl S-200 column chromatography, HiTrap Con A chromatography, Mono Q column chromatography, and Superdex 200 gel filtration [Ohmiya 2005]; DEAE-cellulose column chromatography [Shimomura 2015]

Enzyme: EC 1.14.99.21: Latia-luciferin monooxygenase (demethylating).
Synonyms: Latia luciferase, Latia luciferin monooxygenase (demethylating), luciferase (Latia luciferin)
Protein in Latia neritoides: freshwater limpet [Shimomura 1972, Shimomura 1968]; studied in [Nakamura 2004, Ohmiya 2005, Shimomura 2015, Kaskova 2016]
Names used in Latia neritoides: Latia luciferase [Ohmiya 2005]; luciferin-luciferase [Shimomura 2015]

References:
[Shimomura 1972] Shimomura, O.; Johnson, F.H.; Kohama, Y. Reactions involved in bioluminescence systems of limpet (Latia neritoides) and luminous bacteria (1972), Proc. Natl. Acad. Sci. USA, 69, 2086-2089.
[Shimomura 1968] Shimomura, O.; Johnson, F.H. The structure of Latia luciferin (1968), Biochemistry, 7, 1734-1738.
[Nakamura 2004] Nakamura, M.; Mamino, M.; Masaki, M.; Maki, S.; Matsui, R.; Kojima, S.; Hirano, T.; Ohmiya, Y.; Niwa, H. Bioluminescence activity of Latia luciferin analogues: replacement of the 2,6,6-trimethylcyclohexene ring onto the methyl-substituted phenyl groups (2004), Tetrahedron Lett., 46, 53-56.
[Ohmiya 2005] Ohmiya, Y.; Kojima, S.; Nakamura, M.; Niwa, H. Bioluminescence in the limpet-like snail, Latia neritoides (2005), Bull. Chem. Soc. Jpn, 78, 1197-1205.
[Shimomura 2015] Shimomura, O.; Johnson, F.; Haneda, Y. Isolation of the lucifer in of the New Zealand fresh-water limpet, Latia neritoides gray (2015), Biolumin. Progr., 2015, 391-404 .
[Kaskova 2016] Kaskova, Z.M.; Tsarkova, A.S.; Yampolsky, I.V. 1001 lights luciferins, luciferases, their mechanisms of action and applications in chemical analysis, biology and medicine (2016), Chem. Soc. Rev., 45, 6048-6077 .